Level of organisation: Molecular
Component: process signaling (GO:0023052), object pendrin (PR:000015039), action decreased
Downstream events: Thyroid hormone synthesis, Decreased
Taxa (evidence): African clawed frog

Name: Inhibition, Pendrin
Key event 1155, AOP-Wiki

Part of:
- Pendrin inhibition leading to altered amphibian metamorphosis (AOP 192, as molecular initiating event)

Taxonomic applicability:
Taxonomic: According to the evaluation of the empirical taxonomic domain of applicability (tDOA) of an adverse outcome pathway network for thyroid hormone system disruption (THSD) by Haigis et al., 2023, while there is some in vitro and in vivo evidence of pendrin inhibition available in mammals, evidence of a clear linkage with THSD is not available (Bernardinelli et al., 2016, Bizhanova and Kopp, 2009, Carvalho and Dupuy, 2017, Cil et al., 2016; Haggie et al., 2016, Reimold et al., 2011, Scott and Karniski, 2000, Wangemann et al., 2009). Structural protein conservation of mammalian, fish, amphibian, reptilian and avian pendrin was found compared to the human (Homo sapiens) protein target using the U.S. Environmental Protection Agency’s Sequence Alignment to Predict Across Species Susceptibility (SeqAPASS v6.0; seqapass.epa.gov/seqapass/) tool, while acknowledging the potential existence of interspecies differences in conservation (Haigis et al., 2023). No empirical evidence for pendrin inhibition nor for a linkage with THSD was found for fish, amphibians, reptiles and birds.

References:
Bernardinelli, E., Costa, R., Nofziger, C., Paulmichl, M., and Dossena, S. (2016). Effect of known inhibitors of ion transport on pendrin (SLC26A4) activity in a human kidney cell line. Cell. Physiol. Biochem. 38, 1984–1998.
Bizhanova, A., and Kopp, P. (2009). Minireview: The sodium-iodide symporter NIS and pendrin in iodide homeostasis of the thyroid. Endocrinology 150, 1084–1090.
Carvalho, D. P., and Dupuy, C. (2017). Thyroid hormone biosynthesis and release. Mol. Cell. Endocrinol. 458, 6–15.
Cil, O., Haggie, P. M., Phuan, P. W., Tan, J. A., and Verkman, A. S. (2016). Small-molecule inhibitors of pendrin potentiate the diuretic action of furosemide. J. Am. Soc. Nephrol. 27, 3706–3714.
Haggie, P. M., Phuan, P. W., Tan, J. A., Zlock, L., Finkbeiner, W. E., and Verkman, A. S. (2016). Inhibitors of pendrin anion exchange identified in a small molecule screen increase airway surface liquid volume in cystic fibrosis. FASEB J. 30, 2187–2197.
Haigis A-C., Vergauwen L., LaLone C.A., Villeneuve D.L., O'Brien J.M., Knapen D. (2023). Cross-species applicability of an adverse outcome pathway network for thyroid hormone system disruption. Toxicol Sci. 195, 1-27.
Reimold, F. R., Heneghan, J. F., Stewart, A. K., Zelikovic, I., Vandorpe, D. H., Shmukler, B. E., and Alper, S. L. (2011). Pendrin function and regulation in Xenopus oocytes. Cell. Physiol. Biochem. 28, 435–450. www.karger.com/cpb.
Scott, D. A., and Karniski, L. P. (2000). Human pendrin expressed in xenopus laevis oocytes mediates chloride/formate exchange. Am. J. Physiol. Cell Physiol. 278, C207–C211.
Wangemann, P., Kim, H.-M., Billings, S., Nakaya, K., Li, X., Singh, R., Sharlin, D. S., Forrest, D., Marcus, D. C., and Fong, P. (2009). Developmental delays consistent with cochlear hypothyroidism contribute to failure to develop hearing in mice lacking Slc26a4/ pendrin expression. Am J Physiol Renal Physiol 297, F1435–F1447.